Compound: (9Z,12Z,15Z,18Z)-Tetracosatetraenoyl-CoA
KEGG compound C16171

## Properties
- Formula: C45H74N7O17P3S
- Exact mass: 1109.4075
- Mol weight: 1110.09

## Reactions
- (9Z,12Z,15Z,18Z)-Tetracosatetraenoyl-CoA + 2 Ferrocytochrome b5 + Oxygen + 2 H+ <=> (6Z,9Z,12Z,15Z,18Z)-Tetracosapentaenoyl-CoA + 2 Ferricytochrome b5 + 2 H2O (R11111, EC 1.14.19.3)

## Pathways
- Biosynthesis of unsaturated fatty acids (map01040)
- Fatty acid metabolism (map01212)

## Classification
- Lipids > FA  Fatty acyls > FA07 Fatty esters > FA0705 Fatty acyl CoAs

## Cross-references
- PubChem: 47205481
- ChEBI: 63548
- LIPIDMAPS: LMFA07050139
- J-GLOBAL: J2.798.503C
